Organism: Homo sapiens

Regulation collected from pathway and interaction resources:
1. CSTF3 (Cleavage stimulation factor subunit 3) activates [this gene product] [BioGRID, HINT, Wang; PMID 7590244, 31810758]
2. Signalling regulators without a cited paper, each activates [this gene product]: AAAS, CSTF1, CSTF2, NUP153, NUP155, NUP188, NUP205, NUP210, NUP214, NUP35, NUP42, NUP43, NUP50, NUP85, NUP88, NUP93, NUP98, PABPN1, POM121, RAE1, RANBP2, SEH1L, TPR [Wang]
3. ESR1 (Estrogen receptor) regulates transcription of [this gene product] [HTRIdb; PMID 18414489]
4. Binding partners, no direction known: CPSF2 [HINT, Wang; PMID 31810758, 35177536]; CPSF3 [HINT, Wang; PMID 26496610, 35177536]; PAPOLA [HINT, Wang; PMID 21102410, 7590244]; POLR2A [HINT, HPRD; PMID 9002523, 9311784]; PRRC2A [HPRD, SPIKE; PMID 14667819, 16713569]; WWOX [DOMINO, SPIKE; PMID 16055720]

Intercellular roles and location: intracellular

Target: CPSF1
Identifier: Q10570
Protein name: Cleavage and polyadenylation specificity factor subunit 1